Reaction: S-Adenosyl-L-methionine + Olivetol <-> S-Adenosyl-L-homocysteine + 3-Methoxy-5-pentylphenol (SABIO-RK)

Sorghum bicolor: enzyme, OMT3 (A8QW53). Source: A functional genomics investigation of allelochemical biosynthesis in Sorghum bicolor root hairs (PMID 17998204).
  - Olivetol + S-Adenosyl-L-methionine => S-Adenosyl-L-homocysteine + 3-Methoxy-5-pentylphenol; tissue root hair; rate law Michaelis-Menten; recombinant; 30 °C; Km(Olivetol) 0.000152 M, kcat/Km(Olivetol) 3.1 M^-1 s^-1, kcat 0.00047 s^-1, concentration(Olivetol) 1e-05 to 0.01 M, concentration(unknown compound) 0.13 mg/ml, Vmax 1.09e-08 mol s^-1 g^-1